Methylglyoxal degradation in Escherichia coli O139:H28 (strain E24377A / ETEC)

Class: Secondary metabolite metabolism

Sub-pathway: (R)-lactate from methylglyoxal
Step 2 of 2: Hydroxyacylglutathione hydrolase, gene gloB (EcE24377A_0217), UniProt A7ZHU8, EC 3.1.2.6
  an S-(2-hydroxyacyl)glutathione + H2O = a 2-hydroxy carboxylate + glutathione + H(+) [RHEA:21864]
  Cofactors: Zn(2+)
  Function: Thiolesterase that catalyzes the hydrolysis of S-D-lactoyl-glutathione to form glutathione and D-lactic acid.
  Evidence for the pathway: by sequence model
